Organism: Gallus gallus
Source: PhosphoSitePlus regulatory sites

Modified sites with a known effect (1):
- S116 phosphorylation: KYGPKRWsVIAKHLK | domain Myb_DNA-binding | function: molecular association, regulation | process: transcription, inhibited | other binding: DNA (disrupted) | PMID 12456674

Protein: MYB (MYB proto-oncogene, transcription factor)
Protein type: DNA-binding; Oncoprotein; Transcription factor
UniProt: P01103
